1-piperideine-2-carboxylate/1-pyrroline-2-carboxylate reductase [NAD(P)H]
KEGG ortholog K19743
Symbol: lhpI
EC: 1.5.1.1

Reactions catalysed
  L-Proline + NAD+ <=> 1-Pyrroline-2-carboxylate + NADH + H+ (R01246)
  L-Proline + NADP+ <=> 1-Pyrroline-2-carboxylate + NADPH + H+ (R01249)
  L-Pipecolate + NAD+ <=> Delta1-Piperideine-2-carboxylate + NADH + H+ (R02201)
  L-Pipecolate + NADP+ <=> Delta1-Piperideine-2-carboxylate + NADPH + H+ (R02203)

Pathways
  Lysine degradation (map00310)
  Arginine and proline metabolism (map00330)
  Tropane, piperidine and pyridine alkaloid biosynthesis (map00960)
  Metabolic pathways (map01100)
  Microbial metabolism in diverse environments (map01120)

Functional classification
  Enzymes > 1. Oxidoreductases > 1.5  Acting on the CH-NH group of donors > 1.5.1  With NAD+ or NADP+ as acceptor > 1.5.1.1  1-piperideine-2-carboxylate/1-pyrroline-2-carboxylate reductase [NAD(P)H]

Genes in model organisms
  Arabidopsis thaliana (thale cress): AT5G52810
  Oryza sativa japonica (Japanese rice): 4349222

Cross-references
  COG: COG2423
  GO: 0050241

References
  Watanabe S et al. Identification and characterization of trans-3-hydroxy-l-proline dehydratase and Delta(1)-pyrroline-2-carboxylate reductase involved in trans-3-hydroxy-l-proline metabolism of bacteria. FEBS Open Bio 4:240-50 (2014) doi:10.1016/j.fob.2014.02.010
